Cxcr5 (MGI:MGI:103567)
GO-CAM causal activity model. Organism: Mus musculus.

Annotated activities:
- Cxcr5 acts causally upstream of or within leukocyte chemotaxis [PMID 25348153]
- Cxcr5 acts causally upstream of or within lymph node development [PMID 12732660]
Other statements:
- Cxcr5 (located in external side of plasma membrane (part of T cell)) [PMID 23583643]